Intracellular source/sink in Cricetulus griseus
Subsystem of iCHOv1, a genome-scale metabolic model of Cricetulus griseus. It holds 4 reactions.

Boundary reactions, endoplasmic reticulum, both ways: Asn X Ser FSLASH Thr l; Glycophosphatidylinositol (GPI)-anchored protein precursor.
Boundary reactions, golgi apparatus, both ways: Ser FSLASH Thr g.
Boundary reactions, cytosol, both ways: Tyr-194 of apo-glycogenin protein (primer for glycogen synthesis).